Pathway: 1-deoxy-D-xylulose 5-phosphate biosynthesis
Organism: Alcanivorax borkumensis (strain ATCC 700651 / DSM 11573 / NCIMB 13689 / SK2)

Class: Metabolic intermediate biosynthesis

Sub-pathway: 1-deoxy-D-xylulose 5-phosphate from D-glyceraldehyde 3-phosphate and pyruvate
Step 1 of 1: 1-deoxy-D-xylulose-5-phosphate synthase, gene dxs (ABO_2166), UniProt Q0VMI4, EC 2.2.1.7
  D-glyceraldehyde 3-phosphate + pyruvate + H(+) = 1-deoxy-D-xylulose 5-phosphate + CO2 [RHEA:12605]
  Cofactors: Mg(2+), thiamine diphosphate
  Function: Catalyzes the acyloin condensation reaction between C atoms 2 and 3 of pyruvate and glyceraldehyde 3-phosphate to yield 1-deoxy-D-xylulose-5-phosphate (DXP).
  Evidence for the pathway: by sequence model
